Equation: apo-[ACP] + CoA = holo-[ACP] + adenosine 3',5'-bisphosphate + H(+)
Participants:
- apo-[ACP]: GENERIC:9690; reactive part L-serine residue (CHEBI:29999)
- CoA [coenzyme A(4−)]: CHEBI:57287; formula C21H32N7O16P3S, charge -4; SMILES CC(C)(COP(=O)([O-])OP(=O)([O-])OC[C@H]1O[C@@H](n2cnc3c(N)ncnc32)[C@H](O)[C@@H]1OP(=O)([O-])[O-])[C@@H](O)C(=O)NCCC(=O)NCCS
- holo-[ACP]: GENERIC:9685; reactive part O-(pantetheine-4'-phosphoryl)-L-serine residue (CHEBI:64479)
- adenosine 3',5'-bisphosphate [adenosine 3',5'-bismonophosphate(4−)]: CHEBI:58343; formula C10H11N5O10P2, charge -4; SMILES Nc1ncnc2c1ncn2[C@@H]1O[C@H](COP(=O)([O-])[O-])[C@@H](OP(=O)([O-])[O-])[C@H]1O
- H(+) [hydron]: CHEBI:15378; formula H, charge 1; SMILES [H+]
Reaction SMILES (left to right): *N[C@@H](CO)C(*)=O.CC(C)(COP(=O)([O-])OP(=O)([O-])OC[C@H]1O[C@@H](N2C=NC3=C2N=CN=C3N)[C@H](O)[C@@H]1OP(=O)([O-])[O-])[C@@H](O)C(=O)NCCC(=O)NCCS>>*N[C@@H](COP(=O)([O-])OCC(C)(C)[C@@H](O)C(=O)NCCC(=O)NCCS)C(*)=O.NC1=NC=NC2=C1N=CN2[C@@H]1O[C@H](COP(=O)([O-])[O-])[C@@H](OP(=O)([O-])[O-])[C@H]1O.[H+]
Status: approved, chemically balanced.
General form of 1 reaction(s):
- apo-[BtrI ACP] + CoA = holo-[BtrI ACP] + adenosine 3',5'-bisphosphate + H(+) (RHEA:53968)

Enzymes curated in Swiss-Prot (596 proteins, 584 organisms):
- Aspergillus fumigatus (strain ATCC MYA-4609 / CBS 101355 / FGSC A1100 / Af293) (Neosartorya fumigata): pptB (Q4W9R0; experimental; PMID:21195204); pptA (Q4X1W0; experimental; PMID:21195204, PMID:28720735)
- Aspergillus nidulans (strain FGSC A4 / ATCC 38163 / CBS 112.46 / NRRL 194 / M139) (Emericella nidulans): npgA (G5EB87; experimental; PMID:12127488, PMID:18805498, PMID:25557478)
- Bacillus subtilis (strain 168): sfp (P39135; experimental; PMID:11451672, PMID:9484229); acpS (P96618; experimental; PMID:11489886)
- Escherichia coli (strain K12): acpS (P24224; experimental; PMID:7559576); acpT (P37623; curator inference; PMID:10625633)
- Homo sapiens (Human): AASDHPPT (Q9NRN7; physiological direction left-to-right; experimental; PMID:12815048, PMID:18022563, PMID:19933275, PMID:21238436)
- Mycobacterium tuberculosis (strain ATCC 25618 / H37Rv): pptT (O33336; experimental; PMID:16709676, PMID:25785780, PMID:28203522, PMID:9831524); acpS (P9WQD3; experimental; PMID:21697604, PMID:16709676)
- Nocardia iowensis: npt (A1YCA5; experimental; PMID:17102130)
- Paxillus involutus (Brown roll-rim) (Agaricus involutus): pptA (A0A0S1RVB0; experimental; PMID:26496685)
- Saccharomyces cerevisiae (strain ATCC 204508 / S288c) (Baker's yeast): LYS5 (P50113; experimental; PMID:10320345); PPT2 (Q12036)
- Streptomyces mobaraensis (Streptoverticillium mobaraense): svp (Q9F0Q6; experimental; PMID:11451672, PMID:18805498)
- Thraustochytrium sp. (strain ATCC 26185 / S-3): PPTase (A0A1B3PEJ0; physiological direction left-to-right; experimental; PMID:27527703)
- Acholeplasma laidlawii (strain PG-8A): acpS (A9NHV3; by sequence model)
- Acidiphilium cryptum (strain JF-5): acpS (A5FVX4; by sequence model)
- Acidithiobacillus ferrooxidans (strain ATCC 23270 / DSM 14882 / CIP 104768 / NCIMB 8455) (Ferrobacillus ferrooxidans (strain ATCC 23270)): acpS (B7J9K5; by sequence model)
- Acidithiobacillus ferrooxidans (strain ATCC 53993 / BNL-5-31) (Leptospirillum ferrooxidans (ATCC 53993)): acpS (B5EQL7; by sequence model)
- Acidovorax ebreus (strain TPSY) (Diaphorobacter sp. (strain TPSY)): acpS (B9MDP1; by sequence model)
- Acidovorax sp. (strain JS42): acpS (A1WAW0; by sequence model)
- Afipia carboxidovorans (strain ATCC 49405 / DSM 1227 / KCTC 32145 / OM5) (Oligotropha carboxidovorans): acpS (B6JGF9; by sequence model)
- Agrobacterium fabrum (strain C58 / ATCC 33970) (Agrobacterium tumefaciens (strain C58)): acpS (Q8UGK4; by sequence model)
- Albidiferax ferrireducens (strain ATCC BAA-621 / DSM 15236 / T118) (Rhodoferax ferrireducens): acpS (Q21XM1; by sequence model)
- Aliarcobacter butzleri (strain RM4018) (Arcobacter butzleri): acpS (A8ERC0; by sequence model)
- Aliivibrio fischeri (strain ATCC 700601 / ES114) (Vibrio fischeri): acpS (Q5E318; by sequence model)
- Aliivibrio fischeri (strain MJ11) (Vibrio fischeri): acpS (B5FAG6; by sequence model)
- Aliivibrio salmonicida (strain LFI1238) (Vibrio salmonicida (strain LFI1238)): acpS (B6EKM5; by sequence model)
- Alkalilimnicola ehrlichii (strain ATCC BAA-1101 / DSM 17681 / MLHE-1): acpS (Q0A8Y7; by sequence model)
- Alkaliphilus metalliredigens (strain QYMF): acpS (A6TVL0; by sequence model)
- Alkaliphilus oremlandii (strain OhILAs) (Clostridium oremlandii (strain OhILAs)): acpS (A8MJ27; by sequence model)
- Alteromonas mediterranea (strain DSM 17117 / CIP 110805 / LMG 28347 / Deep ecotype): acpS (B4RXM9; by sequence model)
- Anaeromyxobacter dehalogenans (strain 2CP-C): acpS (Q2IHZ3; by sequence model)
- Anaeromyxobacter dehalogenans (strain ATCC BAA-258 / DSM 21875 / 2CP-1): acpS (B8JBG5; by sequence model)
- Anaeromyxobacter sp. (strain Fw109-5): acpS (A7HCT8; by sequence model)
- Anaeromyxobacter sp. (strain K): acpS (B4UEM2; by sequence model)
- Anaplasma marginale (strain Florida): acpS (B9KIC8; by sequence model)
- Anaplasma marginale (strain St. Maries): acpS (Q5PAZ6; by sequence model)
- Anaplasma phagocytophilum (strain HZ): acpS (Q2GK71; by sequence model)
- Anoxybacillus flavithermus (strain DSM 21510 / WK1): acpS (B7GIY1; by sequence model)
- Aquifex aeolicus (strain VF5): acpS (O66995; by sequence model)
- Aromatoleum aromaticum (strain DSM 19018 / LMG 30748 / EbN1) (Azoarcus sp. (strain EbN1)): acpS (Q5P082; by sequence model)
- Arthrobacter sp. (strain FB24): acpS (A0JZ20; by sequence model)
- Aureobasidium melanogenum (Aureobasidium pullulans var. melanogenum): (A0A223GB52; by similarity)
- Azoarcus olearius: acpS (A1K608; by sequence model)
- Azorhizobium caulinodans (strain ATCC 43989 / DSM 5975 / JCM 20966 / LMG 6465 / NBRC 14845 / NCIMB 13405 / ORS 571): acpS (A8I3B0; by sequence model)
- Bacillus anthracis: acpS (Q81JG3; by sequence model)
- Bacillus anthracis (strain A0248): acpS (C3PAT6; by sequence model)
- Bacillus anthracis (strain CDC 684 / NRRL 3495): acpS (C3LK79; by sequence model)
- Bacillus cereus (strain 03BB102): acpS (C1EU95; by sequence model)
- Bacillus cereus (strain AH187): acpS (B7HRY9; by sequence model)
- Bacillus cereus (strain AH820): acpS (B7JLE6; by sequence model)
- Bacillus cereus (strain ATCC 10987 / NRS 248): acpS (Q73ET8; by sequence model)
- Bacillus cereus (strain ATCC 14579 / DSM 31 / CCUG 7414 / JCM 2152 / NBRC 15305 / NCIMB 9373 / NCTC 2599 / NRRL B-3711): acpS (Q81IT7; by sequence model)
- Bacillus cereus (strain B4264): acpS (B7H4P0; by sequence model)
- Bacillus cereus (strain G9842): acpS (B7IU30; by sequence model)
- Bacillus cereus (strain Q1): acpS (B9J0N5; by sequence model)
- Bacillus cereus (strain ZK / E33L): acpS (Q63GX2; by sequence model)
- Bacillus cytotoxicus (strain DSM 22905 / CIP 110041 / 391-98 / NVH 391-98): acpS (A7GKE4; by sequence model)
- Bacillus mycoides (strain KBAB4) (Bacillus weihenstephanensis): acpS (A9VQF0; by sequence model)
- Bacillus pumilus (strain SAFR-032): acpS (A8FA63; by sequence model)
- Bacillus thuringiensis (strain Al Hakam): acpS (A0R8U9; by sequence model)
- Bacillus thuringiensis subsp. konkukian (strain 97-27): acpS (Q6HPE3; by sequence model)
- Bacillus velezensis (strain DSM 23117 / BGSC 10A6 / LMG 26770 / FZB42) (Bacillus amyloliquefaciens subsp. plantarum): acpS (A7Z1L9; by sequence model)
- Bartonella bacilliformis (strain ATCC 35685 / KC583 / Herrer 020/F12,63): acpS (A1US34; by sequence model)
- Bartonella henselae (strain ATCC 49882 / DSM 28221 / CCUG 30454 / Houston 1) (Rochalimaea henselae): acpS (Q6G461; by sequence model)
- Bartonella quintana (strain Toulouse) (Rochalimaea quintana): acpS (Q6G084; by sequence model)
- Bartonella tribocorum (strain DSM 28219 / CCUG 45778 / CIP 105476 / IBS 506): acpS (A9IRM3; by sequence model)
- Baumannia cicadellinicola subsp. Homalodisca coagulata: acpS (Q1LTI6; by sequence model)
- Beijerinckia indica subsp. indica (strain ATCC 9039 / DSM 1715 / NCIMB 8712): acpS (B2II98; by sequence model)
- Beutenbergia cavernae (strain ATCC BAA-8 / DSM 12333 / CCUG 43141 / JCM 11478 / NBRC 16432 / NCIMB 13614 / HKI 0122): acpS (C5BZZ8; by sequence model)
- Bifidobacterium adolescentis (strain ATCC 15703 / DSM 20083 / NCTC 11814 / E194a): acpS (A1A005; by sequence model)
- Bifidobacterium animalis subsp. lactis (strain AD011): acpS (B8DVV4; by sequence model)
- Blochmanniella floridana: acpS (Q7VRR2; by sequence model)
- Blochmanniella pennsylvanica (strain BPEN): acpS (Q492D3; by sequence model)
- Bordetella bronchiseptica (strain ATCC BAA-588 / NCTC 13252 / RB50) (Alcaligenes bronchisepticus): acpS (Q7WH64; by sequence model)
- Bordetella parapertussis (strain 12822 / ATCC BAA-587 / NCTC 13253): acpS (Q7W9J6; by sequence model)
- Bordetella pertussis (strain Tohama I / ATCC BAA-589 / NCTC 13251): acpS (Q7VWV9; by sequence model)
- Borrelia garinii subsp. bavariensis (strain ATCC BAA-2496 / DSM 23469 / PBi) (Borreliella bavariensis): acpS (Q663A2; by sequence model)
- Borrelia hermsii (strain HS1 / DAH): acpS (B2S1J9; by sequence model)
- Borrelia turicatae (strain 91E135): acpS (A1QYG3; by sequence model)
- Borreliella afzelii (strain PKo) (Borrelia afzelii): acpS (Q0SPF4; by sequence model)
- Borreliella burgdorferi (strain ATCC 35210 / DSM 4680 / CIP 102532 / B31) (Borrelia burgdorferi): acpS (O51043; by sequence model)
- Borreliella burgdorferi (strain ZS7) (Borrelia burgdorferi): acpS (B7J0U9; by sequence model)
- Bradyrhizobium diazoefficiens (strain JCM 10833 / BCRC 13528 / IAM 13628 / NBRC 14792 / USDA 110): acpS (O69159; by sequence model)
- Bradyrhizobium sp. (strain BTAi1 / ATCC BAA-1182): acpS (A5EKL9; by sequence model)
- Brevibacillus brevis (strain 47 / JCM 6285 / NBRC 100599): acpS (C0ZK19; by sequence model)
- Brucella abortus (strain 2308): acpS (Q2YN04; by sequence model)
- Brucella abortus (strain S19): acpS (B2SAD7; by sequence model)
- Brucella abortus biovar 1 (strain 9-941): acpS (Q57E83; by sequence model)
- Brucella canis (strain ATCC 23365 / NCTC 10854 / RM-666): acpS (A9MA33; by sequence model)
- Brucella melitensis biotype 1 (strain ATCC 23456 / CCUG 17765 / NCTC 10094 / 16M): acpS (P63464; by sequence model)
- Brucella melitensis biotype 2 (strain ATCC 23457): acpS (C0RI01; by sequence model)
- Brucella ovis (strain ATCC 25840 / 63/290 / NCTC 10512): acpS (A5VPJ6; by sequence model)
- Brucella suis (strain ATCC 23445 / NCTC 10510): acpS (B0CKY5; by sequence model)
- Brucella suis biovar 1 (strain 1330): acpS (P63465; by sequence model)
- Buchnera aphidicola subsp. Acyrthosiphon pisum (strain 5A): acpS (B8D949; by sequence model)
- Buchnera aphidicola subsp. Acyrthosiphon pisum (strain APS) (Acyrthosiphon pisum symbiotic bacterium): acpS (P57344; by sequence model)
- Buchnera aphidicola subsp. Acyrthosiphon pisum (strain Tuc7): acpS (B8D7F3; by sequence model)
- Buchnera aphidicola subsp. Baizongia pistaciae (strain Bp): acpS (P59475; by sequence model)
- Buchnera aphidicola subsp. Cinara cedri (strain Cc): acpS (Q057R6; by sequence model)
- Buchnera aphidicola subsp. Schizaphis graminum (strain Sg): acpS (Q8K9R3; by sequence model)
- Burkholderia ambifaria (strain ATCC BAA-244 / DSM 16087 / CCUG 44356 / LMG 19182 / AMMD) (Burkholderia cepacia (strain AMMD)): acpS (Q0BH00; by sequence model)
- Burkholderia ambifaria (strain MC40-6): acpS (B1YVM8; by sequence model)
- Burkholderia cenocepacia (strain HI2424): acpS (A0K5W3; by sequence model)
- Burkholderia lata (strain ATCC 17760 / DSM 23089 / LMG 22485 / NCIMB 9086 / R18194 / 383): acpS (Q39I69; by sequence model)
- Burkholderia mallei (strain ATCC 23344): acpS (Q62LS6; by sequence model)
- Burkholderia mallei (strain NCTC 10229): acpS (A2S9Z9; by sequence model)
- Burkholderia mallei (strain NCTC 10247): acpS (A3MM38; by sequence model)
- Burkholderia mallei (strain SAVP1): acpS (A1V6B3; by sequence model)
- Burkholderia multivorans (strain ATCC 17616 / 249): acpS (A9ADD4; by sequence model)
- Burkholderia orbicola (strain AU 1054): acpS (Q1BXT7; by sequence model)
- Burkholderia orbicola (strain MC0-3): acpS (B1JYB7; by sequence model)
- Burkholderia pseudomallei (strain 1106a): acpS (A3NXL2; by sequence model)
- Burkholderia pseudomallei (strain 668): acpS (A3NBS5; by sequence model)
- Burkholderia pseudomallei (strain K96243): acpS (Q63S99; by sequence model)
- Burkholderia thailandensis (strain ATCC 700388 / DSM 13276 / CCUG 48851 / CIP 106301 / E264): acpS (Q2SXT0; by sequence model)
- Burkholderia vietnamiensis (strain G4 / LMG 22486) (Burkholderia cepacia (strain R1808)): acpS (A4JCR5; by sequence model)
- Caldanaerobacter subterraneus subsp. tengcongensis (strain DSM 15242 / JCM 11007 / NBRC 100824 / MB4) (Thermoanaerobacter tengcongensis): acpS (Q8R857; by sequence model)
- Caldicellulosiruptor bescii (strain ATCC BAA-1888 / DSM 6725 / KCTC 15123 / Z-1320) (Anaerocellum thermophilum): acpS (B9MKY6; by sequence model)
- Caldicellulosiruptor saccharolyticus (strain ATCC 43494 / DSM 8903 / Tp8T 6331): acpS (A4XIB7; by sequence model)
- Campylobacter concisus (strain 13826): acpS (A7ZDS5; by sequence model)
- Campylobacter curvus (strain 525.92): acpS (A7GY16; by sequence model)
- Campylobacter fetus subsp. fetus (strain 82-40): acpS (A0RPF9; by sequence model)
- Campylobacter hominis (strain ATCC BAA-381 / DSM 21671 / CCUG 45161 / LMG 19568 / NCTC 13146 / CH001A): acpS (A7I379; by sequence model)
- Campylobacter jejuni (strain RM1221): acpS (Q5HT08; by sequence model)
- Campylobacter jejuni subsp. doylei (strain ATCC BAA-1458 / RM4099 / 269.97): acpS (A7H5D0; by sequence model)
- Campylobacter jejuni subsp. jejuni serotype O:2 (strain ATCC 700819 / NCTC 11168): acpS (Q9PMP8; by sequence model)
- Campylobacter jejuni subsp. jejuni serotype O:23/36 (strain 81-176): acpS (A1W123; by sequence model)
- Campylobacter jejuni subsp. jejuni serotype O:6 (strain 81116 / NCTC 11828): acpS (A8FN84; by sequence model)
- Campylobacter lari (strain RM2100 / D67 / ATCC BAA-1060): acpS (B9KEZ8; by sequence model)
- Candida glabrata (strain ATCC 2001 / BCRC 20586 / JCM 3761 / NBRC 0622 / NRRL Y-65 / CBS 138) (Yeast) (Nakaseomyces glabratus): PPT2 (Q6FJZ5); LYS5 (Q6FV34)
- Carboxydothermus hydrogenoformans (strain ATCC BAA-161 / DSM 6008 / Z-2901): acpS (Q3AEB5; by sequence model)
- Caulobacter sp. (strain K31): acpS (B0T3H7; by sequence model)
- Caulobacter vibrioides (strain ATCC 19089 / CIP 103742 / CB 15) (Caulobacter crescentus): acpS (Q9A807; by sequence model)
- Caulobacter vibrioides (strain NA1000 / CB15N) (Caulobacter crescentus): acpS (B8H624; by sequence model)
- Cereibacter sphaeroides (strain ATCC 17023 / DSM 158 / JCM 6121 / CCUG 31486 / LMG 2827 / NBRC 12203 / NCIMB 8253 / ATH 2.4.1.) (Rhodobacter sphaeroides): acpS (Q3J5W3; by sequence model)
- Cereibacter sphaeroides (strain ATCC 17025 / ATH 2.4.3) (Rhodobacter sphaeroides): acpS (A4WVP7; by sequence model)
- Cereibacter sphaeroides (strain ATCC 17029 / ATH 2.4.9) (Rhodobacter sphaeroides): acpS (A3PGF6; by sequence model)
- Cereibacter sphaeroides (strain KD131 / KCTC 12085) (Rhodobacter sphaeroides): acpS (B9KSA5; by sequence model)
- Chelativorans sp. (strain BNC1): acpS (Q11JT0; by sequence model)
- Chlamydia abortus (strain DSM 27085 / S26/3) (Chlamydophila abortus): acpS (Q5L623; by sequence model)
- Chlamydia caviae (strain ATCC VR-813 / DSM 19441 / 03DC25 / GPIC) (Chlamydophila caviae): acpS (Q820E7; by sequence model)
- Chlamydia felis (strain Fe/C-56) (Chlamydophila felis): acpS (Q254H8; by sequence model)
- Chlamydia muridarum (strain MoPn / Nigg): acpS (Q9PKT6; by sequence model)
- Chlamydia pneumoniae (Chlamydophila pneumoniae): acpS (Q9Z8M5; by sequence model)
- Chlamydia trachomatis serovar A (strain ATCC VR-571B / DSM 19440 / HAR-13): acpS (Q3KMS0; by sequence model)
- Chlamydia trachomatis serovar D (strain ATCC VR-885 / DSM 19411 / UW-3/Cx): acpS (O84102; by sequence model)
- Chlamydia trachomatis serovar L2 (strain ATCC VR-902B / DSM 19102 / 434/Bu): acpS (B0B9K8; by sequence model)
- Chlamydia trachomatis serovar L2b (strain UCH-1/proctitis): acpS (B0BB87; by sequence model)
- Chlorobaculum parvum (strain DSM 263 / NCIMB 8327) (Chlorobium vibrioforme subsp. thiosulfatophilum): acpS (B3QR46; by sequence model)
- Chlorobaculum tepidum (strain ATCC 49652 / DSM 12025 / NBRC 103806 / TLS) (Chlorobium tepidum): acpS (Q8KB56; by sequence model)
- Chlorobium chlorochromatii (strain CaD3): acpS (Q3AU14; by sequence model)
- Chlorobium limicola (strain DSM 245 / NBRC 103803 / 6330): acpS (B3EGP9; by sequence model)
- Chlorobium luteolum (strain DSM 273 / BCRC 81028 / 2530) (Pelodictyon luteolum): acpS (Q3B672; by sequence model)
- Chlorobium phaeovibrioides (strain DSM 265 / 1930) (Prosthecochloris vibrioformis (strain DSM 265)): acpS (A4SCZ9; by sequence model)
- Chloroflexus aggregans (strain MD-66 / DSM 9485): acpS (B8G840; by sequence model)
- Chloroflexus aurantiacus (strain ATCC 29364 / DSM 637 / Y-400-fl): acpS (B9LIY4; by sequence model)
- Chloroflexus aurantiacus (strain ATCC 29366 / DSM 635 / J-10-fl): acpS (A9WE63; by sequence model)
- Chloroherpeton thalassium (strain ATCC 35110 / GB-78): acpS (B3QTH9; by sequence model)
- Chromobacterium violaceum (strain ATCC 12472 / DSM 30191 / JCM 1249 / CCUG 213 / NBRC 12614 / NCIMB 9131 / NCTC 9757 / MK): acpS (Q7NWB8; by sequence model)
- Citrifermentans bemidjiense (strain ATCC BAA-1014 / DSM 16622 / JCM 12645 / Bem) (Geobacter bemidjiensis): acpS (B5EI15; by sequence model)
- Citrobacter koseri (strain ATCC BAA-895 / CDC 4225-83 / SGSC4696): acpS (A8AD21; by sequence model)
- Clavibacter michiganensis subsp. michiganensis (strain NCPPB 382): acpS (A5CU72; by sequence model)
- Clavibacter sepedonicus (Clavibacter michiganensis subsp. sepedonicus): acpS (B0RD39; by sequence model)
- Clostridium acetobutylicum (strain ATCC 824 / DSM 792 / JCM 1419 / IAM 19013 / LMG 5710 / NBRC 13948 / NRRL B-527 / VKM B-1787 / 2291 / W): acpS (Q97LR5; by sequence model)
- Clostridium beijerinckii (strain ATCC 51743 / NCIMB 8052) (Clostridium acetobutylicum): acpS (A6M302; by sequence model)
- Clostridium botulinum (strain Alaska E43 / Type E3): acpS (B2V003; by sequence model)
- Clostridium botulinum (strain Eklund 17B / Type B): acpS (B2TQY6; by sequence model)
- Clostridium kluyveri (strain ATCC 8527 / DSM 555 / NBRC 12016 / NCIMB 10680 / K1): acpS (A5N379; by sequence model)
- Clostridium novyi (strain NT): acpS (A0PY92; by sequence model)
- Clostridium perfringens (strain 13 / Type A): acpS (Q8XNP1; by sequence model)
- Clostridium perfringens (strain ATCC 13124 / DSM 756 / JCM 1290 / NCIMB 6125 / NCTC 8237 / Type A): acpS (Q0TUE3; by sequence model)
- Clostridium perfringens (strain SM101 / Type A): acpS (Q0SW89; by sequence model)
- Clostridium tetani (strain Massachusetts / E88): acpS (Q890W8; by sequence model)
- Coprothermobacter proteolyticus (strain ATCC 35245 / DSM 5265 / OCM 4 / BT): acpS (B5Y8E2; by sequence model)
- Corynebacterium efficiens (strain DSM 44549 / YS-314 / AJ 12310 / JCM 11189 / NBRC 100395): acpS (Q8FMW0; by sequence model)
- Corynebacterium glutamicum (strain ATCC 13032 / DSM 20300 / JCM 1318 / BCRC 11384 / CCUG 27702 / LMG 3730 / NBRC 12168 / NCIMB 10025 / NRRL B-2784 / 534): acpS (Q8NMS4; by sequence model)
- Corynebacterium glutamicum (strain R): acpS (A4QGP6; by sequence model)
- Cronobacter sakazakii (strain ATCC BAA-894) (Enterobacter sakazakii): acpS (A7MH03; by sequence model)
- Cupriavidus metallidurans (strain ATCC 43123 / DSM 2839 / NBRC 102507 / CH34) (Ralstonia metallidurans): acpS (Q1LKN5; by sequence model)
- Cupriavidus necator (strain ATCC 17699 / DSM 428 / KCTC 22496 / NCIMB 10442 / H16 / Stanier 337) (Ralstonia eutropha): acpS (Q0K8N7; by sequence model)
- Cupriavidus pinatubonensis (strain JMP 134 / LMG 1197) (Cupriavidus necator (strain JMP 134)): acpS (Q46Z22; by sequence model)
- Cupriavidus taiwanensis (strain DSM 17343 / BCRC 17206 / CCUG 44338 / CIP 107171 / LMG 19424 / R1) (Ralstonia taiwanensis (strain LMG 19424)): acpS (B3R1Z5; by sequence model)
- Cutibacterium acnes (strain DSM 16379 / KPA171202) (Propionibacterium acnes): acpS (Q6A6U0; by sequence model)
- Cytophaga hutchinsonii (strain ATCC 33406 / DSM 1761 / CIP 103989 / NBRC 15051 / NCIMB 9469 / D465): acpS (Q11T75; by sequence model)
- Dechloromonas aromatica (strain RCB): acpS (Q47EF3; by sequence model)
- Dehalococcoides mccartyi (strain ATCC BAA-2100 / JCM 16839 / KCTC 5957 / BAV1): acpS (A5FS12; by sequence model)
- Dehalococcoides mccartyi (strain ATCC BAA-2266 / KCTC 15142 / 195) (Dehalococcoides ethenogenes (strain 195)): acpS (Q3Z9B0; by sequence model)
- Dehalococcoides mccartyi (strain CBDB1): acpS (Q3ZZK3; by sequence model)
- Deinococcus deserti (strain DSM 17065 / CIP 109153 / LMG 22923 / VCD115): acpS (C1D023; by sequence model)
- Deinococcus radiodurans (strain ATCC 13939 / DSM 20539 / JCM 16871 / CCUG 27074 / LMG 4051 / NBRC 15346 / NCIMB 9279 / VKM B-1422 / R1): acpS (Q9RXR0; by sequence model)
- Delftia acidovorans (strain DSM 14801 / SPH-1): acpS (A9BNJ1; by sequence model)
- Desulforamulus reducens (strain ATCC BAA-1160 / DSM 100696 / MI-1) (Desulfotomaculum reducens): acpS (A4J8G9; by sequence model)
- Desulforudis audaxviator (strain MP104C): acpS (B1I1U5; by sequence model)
- Desulfovibrio desulfuricans (strain ATCC 27774 / DSM 6949 / MB): acpS (B8IZX1; by sequence model)
- Dinoroseobacter shibae (strain DSM 16493 / NCIMB 14021 / DFL 12): acpS (A8LLD7; by sequence model)
- Edwardsiella ictaluri (strain 93-146): acpS (C5B8X8; by sequence model)
- Ehrlichia canis (strain Jake): acpS (Q3YSD5; by sequence model)
- Ehrlichia chaffeensis (strain ATCC CRL-10679 / Arkansas): acpS (Q2GG91; by sequence model)
- Ehrlichia ruminantium (strain Gardel): acpS (Q5FHL6; by sequence model)
- Ehrlichia ruminantium (strain Welgevonden): acpS (Q5HBI7; by sequence model)
- Enterobacter sp. (strain 638): acpS (A4WDD4; by sequence model)
- Enterococcus faecalis (strain ATCC 700802 / V583): acpS (Q820V0; by sequence model)
- Eremothecium gossypii (strain ATCC 10895 / CBS 109.51 / FGSC 9923 / NRRL Y-1056) (Yeast) (Ashbya gossypii): LYS5 (Q74Z24); PPT2 (Q75BZ1)
- Erwinia tasmaniensis (strain DSM 17950 / CFBP 7177 / CIP 109463 / NCPPB 4357 / Et1/99): acpS (B2VEA7; by sequence model)
- Erythrobacter litoralis (strain HTCC2594): acpS (Q2NCF7; by sequence model)
- Escherichia coli (strain 55989 / EAEC): acpS (B7LDF6; by sequence model)
- Escherichia coli (strain ATCC 8739 / DSM 1576 / NBRC 3972 / NCIMB 8545 / WDCM 00012 / Crooks): acpS (B1IVR4; by sequence model)
- Escherichia coli (strain K12 / MC4100 / BW2952): acpS (C4ZYI6; by sequence model)
- Escherichia coli (strain SE11): acpS (B6I5D7; by sequence model)
- Escherichia coli (strain SMS-3-5 / SECEC): acpS (B1LP76; by sequence model)
- Escherichia coli (strain UTI89 / UPEC): acpS (Q1R8H0; by sequence model)
- Escherichia coli O127:H6 (strain E2348/69 / EPEC): acpS (B7UH03; by sequence model)
- Escherichia coli O139:H28 (strain E24377A / ETEC): acpS (A7ZQ07; by sequence model)
- Escherichia coli O157:H7: acpT (Q8X5U4; by similarity); acpS (Q8XA39; by sequence model); acpS2 (Q8XAN7)
- Escherichia coli O17:K52:H18 (strain UMN026 / ExPEC): acpS (B7N6F1; by sequence model)
- Escherichia coli O1:K1 / APEC: acpS (A1AE93; by sequence model)
- Escherichia coli O45:K1 (strain S88 / ExPEC): acpS (B7MIP8; by sequence model)
- Escherichia coli O6:H1 (strain CFT073 / ATCC 700928 / UPEC): acpS (Q8FF19; by sequence model)
- Escherichia coli O6:K15:H31 (strain 536 / UPEC): acpS (Q0TES5; by sequence model)
- Escherichia coli O7:K1 (strain IAI39 / ExPEC): acpS (B7NRL6; by sequence model)
- Escherichia coli O8 (strain IAI1): acpS (B7M8H6; by sequence model)
- Escherichia coli O81 (strain ED1a): acpS (B7MYJ4; by sequence model)
- Escherichia coli O9:H4 (strain HS): acpS (A8A373; by sequence model)
- Escherichia fergusonii (strain ATCC 35469 / DSM 13698 / CCUG 18766 / IAM 14443 / JCM 21226 / LMG 7866 / NBRC 102419 / NCTC 12128 / CDC 0568-73): acpS (B7LV01; by sequence model)
- Exiguobacterium artemiae (strain DSM 17290 / CCUG 55495 / CIP 109462 / JCM 13490 / 255-15) (Exiguobacterium sibiricum): acpS (B1YF32; by sequence model)
- Exiguobacterium sp. (strain ATCC BAA-1283 / AT1b): acpS (C4L132; by sequence model)
- Finegoldia magna (strain ATCC 29328 / DSM 20472 / WAL 2508) (Peptostreptococcus magnus): acpS (B0S2M4; by sequence model)
- Frankia alni (strain DSM 45986 / CECT 9034 / ACN14a): acpS (Q0RRN3; by sequence model)
- Frankia casuarinae (strain DSM 45818 / CECT 9043 / HFP020203 / CcI3): acpS (Q2JFD8; by sequence model)
- Fusarium mangiferae (Mango malformation disease fungus): PPT1 (A0A1L7T8M0; physiological direction left-to-right; curator inference)
- Fusobacterium nucleatum subsp. nucleatum (strain ATCC 25586 / DSM 15643 / BCRC 10681 / CIP 101130 / JCM 8532 / KCTC 2640 / LMG 13131 / VPI 4355): acpS (Q8RDZ7; by sequence model)
- Geobacillus kaustophilus (strain HTA426): acpS (Q5L3G7; by sequence model)
- Geobacillus sp. (strain WCH70): acpS (C5D4D1; by sequence model)
- Geobacillus thermodenitrificans (strain NG80-2): acpS (A4IJT3; by sequence model)
- Geobacter metallireducens (strain ATCC 53774 / DSM 7210 / GS-15): acpS (Q39UG1; by sequence model)
- Geobacter sp. (strain M21): acpS (C6E2U2; by sequence model)
- Geobacter sulfurreducens (strain ATCC 51573 / DSM 12127 / PCA): acpS (Q74C71; by sequence model)
- Geotalea daltonii (strain DSM 22248 / JCM 15807 / FRC-32) (Geobacter daltonii): acpS (B9M2U0; by sequence model)
- Gloeobacter violaceus (strain ATCC 29082 / PCC 7421): acpS (Q7NE72; by sequence model)
- Gluconobacter oxydans (strain 621H) (Gluconobacter suboxydans): acpS (Q5FPZ9; by sequence model)
- Granulibacter bethesdensis (strain ATCC BAA-1260 / CGDNIH1): acpS (Q0BTG4; by sequence model)
- Halalkalibacterium halodurans (strain ATCC BAA-125 / DSM 18197 / FERM 7344 / JCM 9153 / C-125) (Bacillus halodurans): acpS (Q9KFG1; by sequence model)
- Halorhodospira halophila (strain DSM 244 / SL1) (Ectothiorhodospira halophila (strain DSM 244 / SL1)): acpS (A1WT13; by sequence model)
- Halothermothrix orenii (strain H 168 / OCM 544 / DSM 9562): acpS (B8D0V9; by sequence model)
- Hamiltonella defensa subsp. Acyrthosiphon pisum (strain 5AT): acpS (C4K8H4; by sequence model)
- Helicobacter acinonychis (strain Sheeba): acpS (Q17XL2; by sequence model)
- Helicobacter pylori (strain ATCC 700392 / 26695) (Campylobacter pylori): acpS (O25488; by sequence model)
- Helicobacter pylori (strain DSM 105292 / G27): acpS (B5Z7H0; by sequence model)
- Helicobacter pylori (strain HPAG1): acpS (Q1CT62; by sequence model)
- Helicobacter pylori (strain J99 / ATCC 700824) (Campylobacter pylori J99): acpS (Q9ZL36; by sequence model)
- Helicobacter pylori (strain P12): acpS (B6JM38; by sequence model)
- Herminiimonas arsenicoxydans: acpS (A4G6R4; by sequence model)
- Herpetosiphon aurantiacus (strain ATCC 23779 / DSM 785 / 114-95): acpS (A9B2B6; by sequence model)
- Hydrogenobaculum sp. (strain Y04AAS1): acpS (B4U7U7; by sequence model)
- Hydrogenovibrio crunogenus (strain DSM 25203 / XCL-2) (Thiomicrospira crunogena): acpS (Q31HN9; by sequence model)
- Hyphomonas neptunium (strain ATCC 15444): acpS (Q0C3U0; by sequence model)
- Idiomarina loihiensis (strain ATCC BAA-735 / DSM 15497 / L2-TR): acpS (Q5R110; by sequence model)
- Jannaschia sp. (strain CCS1): acpS (Q28V25; by sequence model)
- Janthinobacterium sp. (strain Marseille) (Minibacterium massiliensis): acpS (A6SXR7; by sequence model)
- Kineococcus radiotolerans (strain ATCC BAA-149 / DSM 14245 / SRS30216): acpS (A6W5X5; by sequence model)
- Klebsiella pneumoniae subsp. pneumoniae (strain ATCC 700721 / MGH 78578): acpS (A6TCH7; by sequence model)
- Klebsiella variicola (strain 342) (Klebsiella pneumoniae): acpS (B5XNH4; by sequence model)
- Kocuria rhizophila (strain ATCC 9341 / DSM 348 / NBRC 103217 / DC2201): acpS (B2GJ30; by sequence model)
- Koribacter versatilis (strain Ellin345): acpS (Q1IHY2; by sequence model)
- Lachnoclostridium phytofermentans (strain ATCC 700394 / DSM 18823 / ISDg) (Clostridium phytofermentans): acpS (A9KLF9; by sequence model)
- Lacticaseibacillus casei (strain BL23) (Lactobacillus casei): acpS (B3WAR1; by sequence model)
- Lacticaseibacillus paracasei (strain ATCC 334 / BCRC 17002 / CCUG 31169 / CIP 107868 / KCTC 3260 / NRRL B-441) (Lactobacillus paracasei): acpS (Q034T8; by sequence model)
- Lactiplantibacillus plantarum (strain ATCC BAA-793 / NCIMB 8826 / WCFS1) (Lactobacillus plantarum): acpS (Q88Z44; by sequence model)
- Lactobacillus acidophilus (strain ATCC 700396 / NCK56 / N2 / NCFM): acpS (Q5FMB3; by sequence model)
- Lactobacillus delbrueckii subsp. bulgaricus (strain ATCC 11842 / DSM 20081 / BCRC 10696 / JCM 1002 / NBRC 13953 / NCIMB 11778 / NCTC 12712 / WDCM 00102 / Lb 14): acpS (Q1GBP7; by sequence model)
- Lactobacillus delbrueckii subsp. bulgaricus (strain ATCC BAA-365 / Lb-18): acpS (Q04C46; by sequence model)
- Lactobacillus helveticus (strain DPC 4571): acpS (A8YXI2; by sequence model)
- Lactobacillus johnsonii (strain CNCM I-12250 / La1 / NCC 533): acpS (Q74LB3; by sequence model)
- Lactococcus lactis subsp. cremoris (strain MG1363): acpS (A2RLV5; by sequence model)
- Lactococcus lactis subsp. cremoris (strain SK11): acpS (Q030B5; by sequence model)
- Lactococcus lactis subsp. lactis (strain IL1403) (Streptococcus lactis): acpS (Q9CH95; by sequence model)
- Laribacter hongkongensis (strain HLHK9): acpS (C1D7L8; by sequence model)
- Latilactobacillus sakei subsp. sakei (strain 23K) (Lactobacillus sakei subsp. sakei): acpS (Q38V63; by sequence model)
- Leifsonia xyli subsp. xyli (strain CTCB07): acpS (Q6AD33; by sequence model)
- Leptospira biflexa serovar Patoc (strain Patoc 1 / ATCC 23582 / Paris): acpS (B0SM94; by sequence model)
- Leptospira biflexa serovar Patoc (strain Patoc 1 / Ames): acpS (B0SE17; by sequence model)
- Leptospira borgpetersenii serovar Hardjo-bovis (strain JB197): acpS (Q04U76; by sequence model)
- Leptospira borgpetersenii serovar Hardjo-bovis (strain L550): acpS (Q053N9; by sequence model)
- Leptospira interrogans serogroup Icterohaemorrhagiae serovar Lai (strain 56601): acpS (Q8F136; by sequence model)
- Leptospira interrogans serogroup Icterohaemorrhagiae serovar copenhageni (strain Fiocruz L1-130): acpS (Q72U18; by sequence model)

Enzyme classification: EC 2.7.8.7, holo-[acyl-carrier-protein] synthase
Gene Ontology function: GO:0008897 holo-[acyl-carrier-protein] synthase activity
Cross-references: EcoCyc HOLO-ACP-SYNTH-RXN; MetaCyc HOLO-ACP-SYNTH-RXN; KEGG R01625
Rhea entry RHEA:12068. (part 1 of 2)
